MRPL49: innate immunity interactions
Curated in InnateDB. Organism: Homo sapiens.

APP interacts with MRPL49 (physical association). protein array, PMID 21832049